Pathway: UMP biosynthesis via salvage pathway
Organism: Kocuria rhizophila (strain ATCC 9341 / DSM 348 / NBRC 103217 / DC2201)

Class: Pyrimidine metabolism

Sub-pathway: UMP from uracil
Step 1 of 1: Uracil phosphoribosyltransferase, gene upp (KRH_03210), UniProt B2GFU4, EC 2.4.2.9
  UMP + diphosphate = 5-phospho-alpha-D-ribose 1-diphosphate + uracil [RHEA:13017]
  Cofactors: Mg(2+)
  Regulation: Allosterically activated by GTP.
  Evidence for the pathway: by sequence model
